Caption: Malignant transformation in melanocytes can require combinations of frequently seen genetic defects, which lead to melanoma development. These mutants often elicit Akt over-activation, leading to constitutive pathway activation (indicated by thicker arrows). Constitutive activation of PI3K-Akt signaling impairs cell cycle regulation, favoring tumor initiation and progression. Mutations can be mutually exclusive or coexist. For example, mutated NRAS (NRASmut) and BRAF (BRAFV600E), from Ras-Raf-MEK-ERK pathway, rarely occur in the same melanoma cell, whereas BRAFV600E and PTEN function loss (PTENdel) appears in 20% of melanomas. NRASmut, a well-described mutation in melanoma cells, may also lead to hyperactivation of the PI3K-Akt pathway. PI3K mutation itself (p110mut) is a rare condition. mTORC1mut increases protein translation and cell proliferation, favoring melanoma development. Also, mTORC2mut enhances Akt activation, collaborating with the maintenance of constitutive activation of PI3K-Akt pathway in cancer.
Paper: Exploring major signaling cascades in melanomagenesis: a rationale route for targetted skin cancer therapy. Paola M. Dantonio, et al. Biosci Rep. 2018 Oct 31;38(5):BSR20180511. PMC6167501, Figure 3
Pathway figure: PI3K-Akt pathway activity in melanoma
